A KEGG ortholog group

## Functional classification
- KEGG Orthology (KO) > Brite Hierarchies > Protein families: signaling and cellular processes > Transporters
- Transporters > Major facilitator superfamily (MFS) > Phosphate and organophosphate transporters > Phosphate:H+ symporter (PHS) family

This ortholog is MFS transporter, PHS family, inorganic phosphate transporter.
KEGG ortholog K08176
Symbol: PHO84

## Genes in model organisms
- Saccharomyces cerevisiae (budding yeast): PHO84
- Arabidopsis thaliana (thale cress): PHT1;8, PHT1;9, PHT1;5, PHT1;4, PHT1;7, PHT1;6, PHT1;1, PHT1;3, PHT1;2
- Schizosaccharomyces pombe (fission yeast): pho843, pho841, pho84, pho842
- Oryza sativa japonica (Japanese rice): OsPht1, 4340904, OsLPT1

## Cross-references
- COG: COG0477
- TC: 2.A.1.9

## References
- Okumura S et al. Phosphate transporter gene family of Arabidopsis thaliana. DNA Res 5:261-9 (1998) PMID:9872450
- Popova Y et al. Transport and signaling through the phosphate-binding site of the yeast Pho84 phosphate transceptor. Proc Natl Acad Sci U S A 107:2890-5 (2010) doi:10.1073/pnas.0906546107
